rnasel1 (ZFIN:ZDB-GENE-030131-1049)
Organism: Danio rerio
Type: Gene Ontology causal activity model

Annotated activities:
- rnasel1 has RNA nuclease activity [direct assay: PMID 16861230]
- rnasel1 acts causally upstream of or within defense response to Gram-positive bacterium [direct assay: PMID 21050179]
- rnasel1 acts causally upstream of or within angiogenesis [direct assay: PMID 16861230]
- rnasel1 acts causally upstream of or within defense response to Gram-negative bacterium [direct assay: PMID 21050179]